GEMIN4: pathway-derived functional interactions
Reactome functional interaction network. Organism: Homo sapiens.

- GEMIN4 is acted on by [activation] AAAS, NDC1, NUP107, NUP133, NUP153, NUP155, NUP160, NUP188, NUP205, NUP210, NUP214, NUP35, NUP37, NUP42, NUP43, NUP50, NUP54, NUP58, NUP62, NUP85, NUP88, NUP93, NUP98, POM121, POM121C, RAE1, RANBP2, SEC13, SEH1L, TPR.
- GEMIN4 is acted on by [catalysis] CLNS1A, PRMT5, TGS1, WDR77.
- GEMIN4 is functionally linked, without direction, to [same complex, shared input] SNRPB, SNRPD1, SNRPD2, SNRPD3, SNRPE, SNRPF, SNRPG, SNUPN.
- GEMIN4 is functionally linked, without direction, to [same complex] DDX20, GEMIN2, GEMIN5, GEMIN6, GEMIN7, GEMIN8, SMN1.